Pathway figure: Mutagenic screen reveals NspS residues important for regulation of Vibrio cholerae biofilm formation
Paper: A mutagenic screen reveals NspS residues important for regulation of Vibrio cholerae biofilm formation. Erin C. Young, et al. Microbiology (Reading). 2021;167(3):001023. PMC8155791, F1

Caption: Model of NspS-MbaA signalling pathway. (a) When NspS is bound by norspermidine, the PDE activity of MbaA is inhibited, leading to accumulation of c-di-GMP and increased biofilm formation. (b) Intermediate state of interaction in which NspS interacts with the periplasmic domain of MbaA to inhibit the PDE activity of MbaA, leading to intermediate levels of c-di-GMP and biofilm formation. (c) When NspS is bound by spermine (or spermidine), the inhibition of the PDE activity of MbaA is relieved, resulting in enhanced c-di-GMP degradation and low biofilm formation. Black triangles represent c-di-GMP and black circles represent 5’pGpG. Nspd and spm stand for norspermidine and spermine, respectively. The structure of norspermidine is shown in green and the structure of spermine is in blue. OM stands for outer membrane and IM for inner membrane.
